SPATS2
Organism: Homo sapiens
Identifier: Q86XZ4
Protein name: Spermatogenesis-associated serine-rich protein 2

Regulation collected from pathway and interaction resources:
- AR (Androgen receptor) regulates transcription of SPATS2 [HTRIdb; PMID 20610535]

Intercellular roles and location: intracellular